# ribonucleoside-diphosphate reductase subunit M2
KEGG ortholog K10808
Symbol: RRM2
EC: 1.17.4.1

Reactions catalysed
* dADP + Thioredoxin disulfide + H2O <=> Thioredoxin + ADP (R02017)
* dUDP + Thioredoxin disulfide + H2O <=> Thioredoxin + UDP (R02018)
* dGDP + Thioredoxin disulfide + H2O <=> GDP + Thioredoxin (R02019)
* dCDP + Thioredoxin disulfide + H2O <=> Thioredoxin + CDP (R02024)
* 2'-Deoxyribonucleoside diphosphate + Tryparedoxin disulfide + H2O <=> Ribonucleoside diphosphate + Tryparedoxin (R08363)
* 2'-Deoxyribonucleoside diphosphate + Trypanothione disulfide + H2O <=> Ribonucleoside diphosphate + Trypanothione (R08364)
* 5-Fluorodeoxyuridine diphosphate + Thioredoxin disulfide + H2O <=> 5-Fluorouridine diphosphate + Thioredoxin (R11893)

Pathways
* Purine metabolism (map00230)
* Pyrimidine metabolism (map00240)
* Glutathione metabolism (map00480)
* Drug metabolism - other enzymes (map00983)
* Metabolic pathways (map01100)
* Nucleotide metabolism (map01232)
* p53 signaling pathway (map04115)

Modules
* Deoxyribonucleotide biosynthesis, ADP/GDP/CDP/UDP => dATP/dGTP/dCTP/dUTP (M00053)
* Pyrimidine deoxyribonucleotide biosynthesis, UDP => dTTP (M00938)

Diseases
* Mitochondrial DNA depletion syndrome (H00469)
* Progressive external ophthalmoplegia (H01118)
* Mitochondrial neurogastrointestinal encephalomyopathy (H01390)
* Rod-cone dystrophy, sensorineural deafness, and Fanconi-type renal dysfunction (H02910)

Functional classification
* KEGG Orthology (KO) > Brite Hierarchies > Protein families: genetic information processing > DNA repair and recombination proteins
* Enzymes > 1. Oxidoreductases > 1.17  Acting on CH or CH2 groups > 1.17.4  With a disulfide as acceptor > 1.17.4.1  ribonucleoside-diphosphate reductase
* DNA repair and recombination proteins > Eukaryotic type > Other factors with a suspected DNA repair function > Modulation of nucleotide pools

Genes in model organisms
* Homo sapiens (human): RRM2B, RRM2
* Mus musculus (house mouse): Rrm2, Rrm2b
* Drosophila melanogaster (fruit fly): RnrS
* Caenorhabditis elegans (nematode): rnr-2
* Saccharomyces cerevisiae (budding yeast): RNR4, RNR2
* Arabidopsis thaliana (thale cress): RNR2A, TSO2
* Rattus norvegicus (rat): Rrm2l1, Rrm2b, Rrm2
* Danio rerio (zebrafish): 100330864, rrm2, rrm2b
* Schizosaccharomyces pombe (fission yeast): suc22
* Oryza sativa japonica (Japanese rice): 4339981, 9266846

Cross-references
* GO: 0004748

References
* Qiu W et al. Characterization of enzymatic properties of human ribonucleotide reductase holoenzyme reconstituted in vitro from hRRM1, hRRM2, and p53R2 subunits. Biochem Biophys Res Commun 340:428-34 (2006) doi:10.1016/j.bbrc.2005.12.019
* Guittet O et al. Mammalian p53R2 protein forms an active ribonucleotide reductase in vitro with the R1 protein, which is expressed both in resting cells in response to DNA damage and in proliferating cells. J Biol Chem 276:40647-51 (2001) doi:10.1074/jbc.M106088200
* Elledge SJ and Davis RW. Identification and isolation of the gene encoding the small subunit of ribonucleotide reductase from Saccharomyces cerevisiae: DNA damage-inducible gene  required for mitotic viability. Mol Cell Biol 7:2783-93 (1987) PMID:3313004
* Nguyen HH et al. Purification of ribonucleotide reductase subunits Y1, Y2, Y3, and Y4 from yeast: Y4 plays a key role in diiron cluster assembly. Proc Natl Acad Sci U S A 96:12339-44 (1999) doi:10.1073/pnas.96.22.12339
